Nanog (MGI:MGI:1919200)
GO-CAM causal activity model. Organism: Mus musculus.

Annotated activities:
- Nanog has DNA binding [PMID 16518401]
- Nanog has chromatin binding [PMID 18467660]
- Nanog acts causally upstream of or within stem cell differentiation [PMID 16894029]
- Nanog acts causally upstream of or within embryo development (results in development of epiblast) [PMID 12787504]
- Nanog acts causally upstream of or within stem cell division [PMID 12787505]
- Nanog acts causally upstream of or within negative regulation of BMP signaling pathway [PMID 16801560]
- Nanog acts causally upstream of or within negative regulation of cell fate commitment [PMID 16801560]
- Nanog acts causally upstream of or within stem cell population maintenance (acts on population of epiblast cell) [PMID 16767105]
- Nanog acts causally upstream of or within positive regulation of mitotic cell cycle [PMID 16259959]
- Nanog acts causally upstream of or within obsolete response to organic substance [PMID 18400104]
- Nanog acts causally upstream of or within stem cell population maintenance [PMID 17938240]
- Nanog acts causally upstream of or within endodermal cell fate specification [PMID 21245162]
- Nanog acts causally upstream of or within positive regulation of cell population proliferation [PMID 16259959]
- Nanog acts causally upstream of or within response to retinoic acid (occurs in embryo; occurs in stem cell) [PMID 18400104]
- Nanog acts causally upstream of or within positive regulation of transcription by RNA polymerase II [PMID 21245162]
- Nanog acts causally upstream of or within negative regulation of transcription by RNA polymerase II (occurs in embryonic stem cell; input T) [PMID 16801560]
- Nanog acts causally upstream of or within mesodermal cell fate commitment (results in commitment to mesodermal cell) [PMID 16801560]
- Nanog acts causally upstream of or within stem cell differentiation (results in acquisition of features of embryonic stem cell) [PMID 20123909]
- Nanog acts causally upstream of or within negative regulation of transcription by RNA polymerase II [PMID 21385842]
- Nanog acts causally upstream of or within negative regulation of cell differentiation [PMID 17940068]
- Nanog has sequence-specific DNA binding [PMID 18400104]
- Nanog has transcription cis-regulatory region binding [PMID 20123909]
Other statements:
- Nanog (located in nucleus (part of compacted morula)) [PMID 15582778]
- Nanog (located in nucleus (part of early embryonic cell (metazoa); part of compacted morula)) [PMID 15788452]
- Nanog (located in nucleus (part of embryo ectoderm)) [PMID 15582778]
- Nanog (located in nucleus (part of embryo)) [PMID 21146513]
- Nanog (located in nucleus (part of epiblast cell)) [PMID 15582778]
- Nanog (located in nucleus (part of inner cell mass)) [PMID 15582778]
- Nanog (located in nucleus (part of inner cell mass; part of early embryonic cell (metazoa))) [PMID 15788452]
- Nanog (located in nucleus (part of mammary gland epithelium)) [PMID 18425773]
- Nanog (located in nucleus (part of mammary mesenchyme)) [PMID 18425773]
- Nanog (located in nucleus) [PMID 19796622]